MNXR169183: reaction in the MetaNetX namespace

Reaction: CMP (MNXM1103302) + a ganglioside GD3 (MNXM147034) + H(+) (MNXM1) = CMP-N-acetyl-beta-neuraminate (MNXM1103953) + a ganglioside GM3 (MNXM114649)
Mass and charge balanced.

The same reaction in each source database:
- Rhea 48288: a ganglioside GM3 + CMP-N-acetyl-beta-neuraminate = a ganglioside GD3 + CMP + H(+)
